RECON1 (TOP) (SBML model, repository matthiaskoenig/sbmlutils) (part 3 of 4)

E.coli core DFBA model
Model version: 1
TOP model
Main comp DFBA model by combining fba, update and bounds model with additional kinetics in the top model.
Description
This is a metabolism model of Homo sapiens in SBML format.
The content of this model has been carefully created in a manual research effort. This file has been exported from the software COBRApy and further processed with the JSBML-based ModelPolisher application.
Copyright © 2016 The Regents of the University of California.
Redistribution and use of any part of this model from BiGG Models knowledge-base, with or without modification, are permitted provided that the following conditions are met:
Redistributions of this SBML file must retain the above copyright notice, this list of conditions and the following disclaimer.
Redistributions in a different form must reproduce the above copyright notice, this list of conditions and the following disclaimer in the documentation and/or other materials provided with the distribution.
For specific licensing terms about this particular model and regulations of commercial use, see this model in BiGG Models knowledge-base.
References When using content from BiGG Models knowledge-base in your research works, please cite
King ZA, Lu JS, Dräger A, Miller PC, Federowicz S, Lerman JA, Ebrahim A, Palsson BO, and Lewis NE. (2015). BiGG Models: A platform for integrating, standardizing, and sharing genome-scale models. Nucl Acids Res. doi:10.1093/nar/gkv1049

- pEX_galfuc12gal14acglcgalgluside_hs_e = EX_galfuc12gal14acglcgalgluside_hs_e
- pEX_galfucgalacglcgal14acglcgalgluside_hs_e = EX_galfucgalacglcgal14acglcgalgluside_hs_e
- pEX_galgalfucfucgalacglcgalacglcgal14acglcgalgluside_hs_e = EX_galgalfucfucgalacglcgalacglcgal14acglcgalgluside_hs_e
- pEX_galgalgalthcrm_hs_e = EX_galgalgalthcrm_hs_e
- pEX_gam_e = EX_gam_e
- pEX_gbside_hs_e = EX_gbside_hs_e
- pEX_gchola_e = EX_gchola_e
- pEX_gd1b2_hs_e = EX_gd1b2_hs_e
- pEX_gd1c_hs_e = EX_gd1c_hs_e
- pEX_gdchola_e = EX_gdchola_e
- pEX_gdp_e = EX_gdp_e
- pEX_glc__D_e = EX_glc__D_e
- pEX_gln__L_e = EX_gln__L_e
- pEX_glu__L_e = EX_glu__L_e
- pEX_gluala_e = EX_gluala_e
- pEX_gly_e = EX_gly_e
- pEX_glyb_e = EX_glyb_e
- pEX_glyc_e = EX_glyc_e
- pEX_glyc__S_e = EX_glyc__S_e
- pEX_glygn2_e = EX_glygn2_e
- pEX_glygn4_e = EX_glygn4_e
- pEX_glygn5_e = EX_glygn5_e
- pEX_gmp_e = EX_gmp_e
- pEX_gp1c_hs_e = EX_gp1c_hs_e
- pEX_gp1calpha_hs_e = EX_gp1calpha_hs_e
- pEX_gq1b_hs_e = EX_gq1b_hs_e
- pEX_gq1balpha_hs_e = EX_gq1balpha_hs_e
- pEX_gsn_e = EX_gsn_e
- pEX_gt1a_hs_e = EX_gt1a_hs_e
- pEX_gthox_e = EX_gthox_e
- pEX_gthrd_e = EX_gthrd_e
- pEX_gtp_e = EX_gtp_e
- pEX_gua_e = EX_gua_e
- pEX_h2o2_e = EX_h2o2_e
- pEX_h2o_e = EX_h2o_e
- pEX_h_e = EX_h_e
- pEX_ha_e = EX_ha_e
- pEX_ha_pre1_e = EX_ha_pre1_e
- pEX_hco3_e = EX_hco3_e
- pEX_hcoumarin_e = EX_hcoumarin_e
- pEX_hdca_e = EX_hdca_e
- pEX_hdcea_e = EX_hdcea_e
- pEX_hestratriol_e = EX_hestratriol_e
- pEX_hexc_e = EX_hexc_e
- pEX_his__L_e = EX_his__L_e
- pEX_hista_e = EX_hista_e
- pEX_hom__L_e = EX_hom__L_e
- pEX_hpdca_e = EX_hpdca_e
- pEX_hspg_e = EX_hspg_e
- pEX_htaxol_e = EX_htaxol_e
- pEX_hxan_e = EX_hxan_e
- pEX_i_e = EX_i_e
- pEX_idp_e = EX_idp_e
- pEX_ile__L_e = EX_ile__L_e
- pEX_imp_e = EX_imp_e
- pEX_inost_e = EX_inost_e
- pEX_ins_e = EX_ins_e
- pEX_k_e = EX_k_e
- pEX_ksi_e = EX_ksi_e
- pEX_ksi_deg1_e = EX_ksi_deg1_e
- pEX_ksii_core2_e = EX_ksii_core2_e
- pEX_ksii_core4_e = EX_ksii_core4_e
- pEX_lac__D_e = EX_lac__D_e
- pEX_lac__L_e = EX_lac__L_e
- pEX_lcts_e = EX_lcts_e
- pEX_leu__L_e = EX_leu__L_e
- pEX_leuktrC4_e = EX_leuktrC4_e
- pEX_lgnc_e = EX_lgnc_e
- pEX_limnen_e = EX_limnen_e
- pEX_lipoate_e = EX_lipoate_e
- pEX_lneldc_e = EX_lneldc_e
- pEX_lnlc_e = EX_lnlc_e
- pEX_lnlnca_e = EX_lnlnca_e
- pEX_lnlncg_e = EX_lnlncg_e
- pEX_lpchol_hs_e = EX_lpchol_hs_e
- pEX_lys__L_e = EX_lys__L_e
- pEX_mag_hs_e = EX_mag_hs_e
- pEX_malt_e = EX_malt_e
- pEX_malttr_e = EX_malttr_e
- pEX_man_e = EX_man_e
- pEX_meoh_e = EX_meoh_e
- pEX_mepi_e = EX_mepi_e
- pEX_mercplaccys_e = EX_mercplaccys_e
- pEX_met__L_e = EX_met__L_e
- pEX_mthgxl_e = EX_mthgxl_e
- pEX_n2m2nmasn_e = EX_n2m2nmasn_e
- pEX_na1_e = EX_na1_e
- pEX_nac_e = EX_nac_e
- pEX_nad_e = EX_nad_e
- pEX_nadp_e = EX_nadp_e
- pEX_ncam_e = EX_ncam_e
- pEX_nh4_e = EX_nh4_e
- pEX_nifedipine_e = EX_nifedipine_e
- pEX_no_e = EX_no_e
- pEX_npthl_e = EX_npthl_e
- pEX_nrpphr_e = EX_nrpphr_e
- pEX_nrpphrsf_e = EX_nrpphrsf_e
- pEX_nrvnc_e = EX_nrvnc_e
- pEX_o2_e = EX_o2_e
- pEX_o2s_e = EX_o2s_e
- pEX_oagd3_hs_e = EX_oagd3_hs_e
- pEX_oagt3_hs_e = EX_oagt3_hs_e
- pEX_ocdca_e = EX_ocdca_e
- pEX_ocdcea_e = EX_ocdcea_e
- pEX_octa_e = EX_octa_e
- pEX_oh1_e = EX_oh1_e
- pEX_omeprazole_e = EX_omeprazole_e
- pEX_onpthl_e = EX_onpthl_e
- pEX_orn_e = EX_orn_e
- pEX_oxa_e = EX_oxa_e
- pEX_paf_hs_e = EX_paf_hs_e
- pEX_pchol_hs_e = EX_pchol_hs_e
- pEX_pe_hs_e = EX_pe_hs_e
- pEX_peplys_e = EX_peplys_e
- pEX_perillyl_e = EX_perillyl_e
- pEX_pglyc_hs_e = EX_pglyc_hs_e
- pEX_phe__L_e = EX_phe__L_e
- pEX_pheacgln_e = EX_pheacgln_e
- pEX_pheme_e = EX_pheme_e
- pEX_phllqne_e = EX_phllqne_e
- pEX_phyt_e = EX_phyt_e
- pEX_pi_e = EX_pi_e
- pEX_pnto__R_e = EX_pnto__R_e
- pEX_ppa_e = EX_ppa_e
- pEX_pro__D_e = EX_pro__D_e
- pEX_pro__L_e = EX_pro__L_e
- pEX_prostgd2_e = EX_prostgd2_e
- pEX_prostge1_e = EX_prostge1_e
- pEX_prostge2_e = EX_prostge2_e
- pEX_prostgf2_e = EX_prostgf2_e
- pEX_ps_hs_e = EX_ps_hs_e
- pEX_ptdca_e = EX_ptdca_e
- pEX_pydam_e = EX_pydam_e
- pEX_pydx_e = EX_pydx_e
- pEX_pydxn_e = EX_pydxn_e
- pEX_pyr_e = EX_pyr_e
- pEX_rbt_e = EX_rbt_e
- pEX_retfa_e = EX_retfa_e
- pEX_retinol_9_cis_e = EX_retinol_9_cis_e
- pEX_retinol_e = EX_retinol_e
- pEX_retinol_cis_11_e = EX_retinol_cis_11_e
- pEX_retn_e = EX_retn_e
- pEX_retnglc_e = EX_retnglc_e
- pEX_retpalm_e = EX_retpalm_e
- pEX_rib__D_e = EX_rib__D_e
- pEX_ribflv_e = EX_ribflv_e
- pEX_s2l2fn2m2masn_e = EX_s2l2fn2m2masn_e
- pEX_s2l2n2m2masn_e = EX_s2l2n2m2masn_e
- pEX_sarcs_e = EX_sarcs_e
- pEX_sel_e = EX_sel_e
- pEX_ser__D_e = EX_ser__D_e
- pEX_ser__L_e = EX_ser__L_e
- pEX_sl__L_e = EX_sl__L_e
- pEX_so4_e = EX_so4_e
- pEX_spc_hs_e = EX_spc_hs_e
- pEX_sph1p_e = EX_sph1p_e
- pEX_sphs1p_e = EX_sphs1p_e
- pEX_srtn_e = EX_srtn_e
- pEX_strch1_e = EX_strch1_e
- pEX_strch2_e = EX_strch2_e
- pEX_strdnc_e = EX_strdnc_e
- pEX_succ_e = EX_succ_e
- pEX_sucr_e = EX_sucr_e
- pEX_tag_hs_e = EX_tag_hs_e
- pEX_tag__D_e = EX_tag__D_e
- pEX_taur_e = EX_taur_e
- pEX_taxol_e = EX_taxol_e
- pEX_tchola_e = EX_tchola_e
- pEX_tcynt_e = EX_tcynt_e
- pEX_tdchola_e = EX_tdchola_e
- pEX_tethex3_e = EX_tethex3_e
- pEX_tetpent3_e = EX_tetpent3_e
- pEX_tetpent6_e = EX_tetpent6_e
- pEX_tettet6_e = EX_tettet6_e
- pEX_thf_e = EX_thf_e
- pEX_thm_e = EX_thm_e
- pEX_thmmp_e = EX_thmmp_e
- pEX_thmtp_e = EX_thmtp_e
- pEX_thr__L_e = EX_thr__L_e
- pEX_thym_e = EX_thym_e
- pEX_thymd_e = EX_thymd_e
- pEX_thyox__L_e = EX_thyox__L_e
- pEX_tmndnc_e = EX_tmndnc_e
- pEX_tolbutamide_e = EX_tolbutamide_e
- pEX_tre_e = EX_tre_e
- pEX_triodthy_e = EX_triodthy_e
- pEX_triodthysuf_e = EX_triodthysuf_e
- pEX_trp__L_e = EX_trp__L_e
- pEX_tststeroneglc_e = EX_tststeroneglc_e
- pEX_tststerones_e = EX_tststerones_e
- pEX_tsul_e = EX_tsul_e
- pEX_ttdca_e = EX_ttdca_e
- pEX_txa2_e = EX_txa2_e
- pEX_tymsf_e = EX_tymsf_e
- pEX_tyr__L_e = EX_tyr__L_e
- pEX_udp_e = EX_udp_e
- pEX_ump_e = EX_ump_e
- pEX_ura_e = EX_ura_e
- pEX_urate_e = EX_urate_e
- pEX_urea_e = EX_urea_e
- pEX_uri_e = EX_uri_e
- pEX_utp_e = EX_utp_e
- pEX_vacc_e = EX_vacc_e
- pEX_val__L_e = EX_val__L_e
- pEX_vitd2_e = EX_vitd2_e
- pEX_vitd3_e = EX_vitd3_e
- pEX_whddca_e = EX_whddca_e
- pEX_whhdca_e = EX_whhdca_e
- pEX_whtststerone_e = EX_whtststerone_e
- pEX_whttdca_e = EX_whttdca_e
- pEX_xolest2_hs_e = EX_xolest2_hs_e
- pEX_xolest_hs_e = EX_xolest_hs_e
- pEX_xoltri24_e = EX_xoltri24_e
- pEX_xoltri25_e = EX_xoltri25_e
- pEX_xoltri27_e = EX_xoltri27_e
- pEX_xyl__D_e = EX_xyl__D_e
- pEX_xylt_e = EX_xylt_e
- pEX_gtocophe_e = EX_gtocophe_e

Parameters
dt = 0.1 3600*second; lb_EX_M_10fthf5glu_e = -999999 10^-3 mole 3600*second^-1; ub_EX_M_10fthf5glu_e = 999999 10^-3 mole 3600*second^-1; lb_EX_M_10fthf6glu_e = -999999 10^-3 mole 3600*second^-1; ub_EX_M_10fthf6glu_e = 999999 10^-3 mole 3600*second^-1; lb_EX_M_10fthf7glu_e = -999999 10^-3 mole 3600*second^-1; ub_EX_M_10fthf7glu_e = 999999 10^-3 mole 3600*second^-1; lb_EX_M_10fthf_e = -999999 10^-3 mole 3600*second^-1; ub_EX_M_10fthf_e = 999999 10^-3 mole 3600*second^-1; lb_EX_M_11_cis_retfa_e = -999999 10^-3 mole 3600*second^-1; ub_EX_M_11_cis_retfa_e = 999999 10^-3 mole 3600*second^-1; lb_EX_M_13_cis_retnglc_e = -999999 10^-3 mole 3600*second^-1
ub_EX_M_13_cis_retnglc_e = 999999 10^-3 mole 3600*second^-1; lb_EX_M_1glyc_hs_e = -999999 10^-3 mole 3600*second^-1; ub_EX_M_1glyc_hs_e = 999999 10^-3 mole 3600*second^-1; lb_EX_M_1mncam_e = -999999 10^-3 mole 3600*second^-1; ub_EX_M_1mncam_e = 999999 10^-3 mole 3600*second^-1; lb_EX_M_2425dhvitd2_e = -999999 10^-3 mole 3600*second^-1; ub_EX_M_2425dhvitd2_e = 999999 10^-3 mole 3600*second^-1; lb_EX_M_2425dhvitd3_e = -999999 10^-3 mole 3600*second^-1; ub_EX_M_2425dhvitd3_e = 999999 10^-3 mole 3600*second^-1; lb_EX_M_24nph_e = -999999 10^-3 mole 3600*second^-1; ub_EX_M_24nph_e = 999999 10^-3 mole 3600*second^-1; lb_EX_M_25hvitd2_e = -999999 10^-3 mole 3600*second^-1
ub_EX_M_25hvitd2_e = 999999 10^-3 mole 3600*second^-1; lb_EX_M_25hvitd3_e = -999999 10^-3 mole 3600*second^-1; ub_EX_M_25hvitd3_e = 999999 10^-3 mole 3600*second^-1; lb_EX_M_2hb_e = -999999 10^-3 mole 3600*second^-1; ub_EX_M_2hb_e = 999999 10^-3 mole 3600*second^-1; lb_EX_M_2mcit_e = -999999 10^-3 mole 3600*second^-1; ub_EX_M_2mcit_e = 999999 10^-3 mole 3600*second^-1; lb_EX_M_34dhoxpeg_e = -999999 10^-3 mole 3600*second^-1; ub_EX_M_34dhoxpeg_e = 999999 10^-3 mole 3600*second^-1; lb_EX_M_34dhphe_e = -999999 10^-3 mole 3600*second^-1; ub_EX_M_34dhphe_e = 999999 10^-3 mole 3600*second^-1; lb_EX_M_35cgmp_e = -999999 10^-3 mole 3600*second^-1
ub_EX_M_35cgmp_e = 999999 10^-3 mole 3600*second^-1; lb_EX_M_3aib__D_e = -999999 10^-3 mole 3600*second^-1; ub_EX_M_3aib__D_e = 999999 10^-3 mole 3600*second^-1; lb_EX_M_3aib_e = -999999 10^-3 mole 3600*second^-1; ub_EX_M_3aib_e = 999999 10^-3 mole 3600*second^-1; lb_EX_M_3mlda_e = -999999 10^-3 mole 3600*second^-1; ub_EX_M_3mlda_e = 999999 10^-3 mole 3600*second^-1; lb_EX_M_4abut_e = -999999 10^-3 mole 3600*second^-1; ub_EX_M_4abut_e = 999999 10^-3 mole 3600*second^-1; lb_EX_M_4hdebrisoquine_e = -999999 10^-3 mole 3600*second^-1; ub_EX_M_4hdebrisoquine_e = 999999 10^-3 mole 3600*second^-1; lb_EX_M_4hphac_e = -999999 10^-3 mole 3600*second^-1
ub_EX_M_4hphac_e = 999999 10^-3 mole 3600*second^-1; lb_EX_M_4mtolbutamide_e = -999999 10^-3 mole 3600*second^-1; ub_EX_M_4mtolbutamide_e = 999999 10^-3 mole 3600*second^-1; lb_EX_M_4nph_e = -999999 10^-3 mole 3600*second^-1; ub_EX_M_4nph_e = 999999 10^-3 mole 3600*second^-1; lb_EX_M_4nphsf_e = -999999 10^-3 mole 3600*second^-1; ub_EX_M_4nphsf_e = 999999 10^-3 mole 3600*second^-1; lb_EX_M_4pyrdx_e = -999999 10^-3 mole 3600*second^-1; ub_EX_M_4pyrdx_e = 999999 10^-3 mole 3600*second^-1; lb_EX_M_5adtststerone_e = -999999 10^-3 mole 3600*second^-1; ub_EX_M_5adtststerone_e = 999999 10^-3 mole 3600*second^-1; lb_EX_M_5adtststeroneglc_e = -999999 10^-3 mole 3600*second^-1
ub_EX_M_5adtststeroneglc_e = 999999 10^-3 mole 3600*second^-1; lb_EX_M_5adtststerones_e = -999999 10^-3 mole 3600*second^-1; ub_EX_M_5adtststerones_e = 999999 10^-3 mole 3600*second^-1; lb_EX_M_5dhf_e = -999999 10^-3 mole 3600*second^-1; ub_EX_M_5dhf_e = 999999 10^-3 mole 3600*second^-1; lb_EX_M_5fthf_e = -999999 10^-3 mole 3600*second^-1; ub_EX_M_5fthf_e = 999999 10^-3 mole 3600*second^-1; lb_EX_M_5homeprazole_e = -999999 10^-3 mole 3600*second^-1; ub_EX_M_5homeprazole_e = 999999 10^-3 mole 3600*second^-1; lb_EX_M_5htrp_e = -999999 10^-3 mole 3600*second^-1; ub_EX_M_5htrp_e = 999999 10^-3 mole 3600*second^-1; lb_EX_M_5mthf_e = -999999 10^-3 mole 3600*second^-1
ub_EX_M_5mthf_e = 999999 10^-3 mole 3600*second^-1; lb_EX_M_5thf_e = -999999 10^-3 mole 3600*second^-1; ub_EX_M_5thf_e = 999999 10^-3 mole 3600*second^-1; lb_EX_M_6dhf_e = -999999 10^-3 mole 3600*second^-1; ub_EX_M_6dhf_e = 999999 10^-3 mole 3600*second^-1; lb_EX_M_6htststerone_e = -999999 10^-3 mole 3600*second^-1; ub_EX_M_6htststerone_e = 999999 10^-3 mole 3600*second^-1; lb_EX_M_6thf_e = -999999 10^-3 mole 3600*second^-1; ub_EX_M_6thf_e = 999999 10^-3 mole 3600*second^-1; lb_EX_M_7dhf_e = -999999 10^-3 mole 3600*second^-1; ub_EX_M_7dhf_e = 999999 10^-3 mole 3600*second^-1; lb_EX_M_7thf_e = -999999 10^-3 mole 3600*second^-1
ub_EX_M_7thf_e = 999999 10^-3 mole 3600*second^-1; lb_EX_M_9_cis_retfa_e = -999999 10^-3 mole 3600*second^-1; ub_EX_M_9_cis_retfa_e = 999999 10^-3 mole 3600*second^-1; lb_EX_clpnd_e = -999999 10^-3 mole 3600*second^-1; ub_EX_clpnd_e = 999999 10^-3 mole 3600*second^-1; lb_EX_cysi__L_e = -999999 10^-3 mole 3600*second^-1; ub_EX_cysi__L_e = 999999 10^-3 mole 3600*second^-1; lb_EX_Rtotal2_e = -999999 10^-3 mole 3600*second^-1; ub_EX_Rtotal2_e = 999999 10^-3 mole 3600*second^-1; lb_EX_Rtotal3_e = -999999 10^-3 mole 3600*second^-1; ub_EX_Rtotal3_e = 999999 10^-3 mole 3600*second^-1; lb_EX_Rtotal_e = -999999 10^-3 mole 3600*second^-1
ub_EX_Rtotal_e = 999999 10^-3 mole 3600*second^-1; lb_EX_Tyr_ggn_e = -999999 10^-3 mole 3600*second^-1; ub_EX_Tyr_ggn_e = 999999 10^-3 mole 3600*second^-1; lb_EX_abt_e = -999999 10^-3 mole 3600*second^-1; ub_EX_abt_e = 999999 10^-3 mole 3600*second^-1; lb_EX_ac_e = -999999 10^-3 mole 3600*second^-1; ub_EX_ac_e = 999999 10^-3 mole 3600*second^-1; lb_EX_acac_e = -999999 10^-3 mole 3600*second^-1; ub_EX_acac_e = 999999 10^-3 mole 3600*second^-1; lb_EX_acald_e = -999999 10^-3 mole 3600*second^-1; ub_EX_acald_e = 999999 10^-3 mole 3600*second^-1; lb_EX_acetone_e = -999999 10^-3 mole 3600*second^-1
ub_EX_acetone_e = 999999 10^-3 mole 3600*second^-1; lb_EX_acgalfucgalacgalfuc12gal14acglcgalgluside_hs_e = -999999 10^-3 mole 3600*second^-1; ub_EX_acgalfucgalacgalfuc12gal14acglcgalgluside_hs_e = 999999 10^-3 mole 3600*second^-1; lb_EX_acgalfucgalacgalfucgalacglcgal14acglcgalgluside_hs_e = -999999 10^-3 mole 3600*second^-1; ub_EX_acgalfucgalacgalfucgalacglcgal14acglcgalgluside_hs_e = 999999 10^-3 mole 3600*second^-1; lb_EX_acgam_e = -999999 10^-3 mole 3600*second^-1; ub_EX_acgam_e = 999999 10^-3 mole 3600*second^-1; lb_EX_ach_e = -999999 10^-3 mole 3600*second^-1; ub_EX_ach_e = 999999 10^-3 mole 3600*second^-1; lb_EX_acn13acngalgbside_hs_e = -999999 10^-3 mole 3600*second^-1; ub_EX_acn13acngalgbside_hs_e = 999999 10^-3 mole 3600*second^-1; lb_EX_acn23acngalgbside_hs_e = -999999 10^-3 mole 3600*second^-1
ub_EX_acn23acngalgbside_hs_e = 999999 10^-3 mole 3600*second^-1; lb_EX_acnacngal14acglcgalgluside_hs_e = -999999 10^-3 mole 3600*second^-1; ub_EX_acnacngal14acglcgalgluside_hs_e = 999999 10^-3 mole 3600*second^-1; lb_EX_acnacngalgbside_hs_e = -999999 10^-3 mole 3600*second^-1; ub_EX_acnacngalgbside_hs_e = 999999 10^-3 mole 3600*second^-1; lb_EX_acngalacglcgal14acglcgalgluside_hs_e = -999999 10^-3 mole 3600*second^-1; ub_EX_acngalacglcgal14acglcgalgluside_hs_e = 999999 10^-3 mole 3600*second^-1; lb_EX_ade_e = -999999 10^-3 mole 3600*second^-1; ub_EX_ade_e = 999999 10^-3 mole 3600*second^-1; lb_EX_adn_e = -999999 10^-3 mole 3600*second^-1; ub_EX_adn_e = 999999 10^-3 mole 3600*second^-1; lb_EX_adp_e = -999999 10^-3 mole 3600*second^-1
ub_EX_adp_e = 999999 10^-3 mole 3600*second^-1; lb_EX_adprbp_e = -999999 10^-3 mole 3600*second^-1; ub_EX_adprbp_e = 999999 10^-3 mole 3600*second^-1; lb_EX_adprib_e = -999999 10^-3 mole 3600*second^-1; ub_EX_adprib_e = 999999 10^-3 mole 3600*second^-1; lb_EX_adrn_e = -999999 10^-3 mole 3600*second^-1; ub_EX_adrn_e = 999999 10^-3 mole 3600*second^-1; lb_EX_adrnl_e = -999999 10^-3 mole 3600*second^-1; ub_EX_adrnl_e = 999999 10^-3 mole 3600*second^-1; lb_EX_aflatoxin_e = -999999 10^-3 mole 3600*second^-1; ub_EX_aflatoxin_e = 999999 10^-3 mole 3600*second^-1; lb_EX_ahandrostanglc_e = -999999 10^-3 mole 3600*second^-1
ub_EX_ahandrostanglc_e = 999999 10^-3 mole 3600*second^-1; lb_EX_ak2lgchol_hs_e = -999999 10^-3 mole 3600*second^-1; ub_EX_ak2lgchol_hs_e = 999999 10^-3 mole 3600*second^-1; lb_EX_akg_e = -999999 10^-3 mole 3600*second^-1; ub_EX_akg_e = 999999 10^-3 mole 3600*second^-1; lb_EX_ala_B_e = -999999 10^-3 mole 3600*second^-1; ub_EX_ala_B_e = 999999 10^-3 mole 3600*second^-1; lb_EX_ala__D_e = -999999 10^-3 mole 3600*second^-1; ub_EX_ala__D_e = 999999 10^-3 mole 3600*second^-1; lb_EX_ala__L_e = -999999 10^-3 mole 3600*second^-1; ub_EX_ala__L_e = 999999 10^-3 mole 3600*second^-1; lb_EX_aldstrn_e = -999999 10^-3 mole 3600*second^-1
ub_EX_aldstrn_e = 999999 10^-3 mole 3600*second^-1; lb_EX_amp_e = -999999 10^-3 mole 3600*second^-1; ub_EX_amp_e = 999999 10^-3 mole 3600*second^-1; lb_EX_andrstrn_e = -999999 10^-3 mole 3600*second^-1; ub_EX_andrstrn_e = 999999 10^-3 mole 3600*second^-1; lb_EX_andrstrnglc_e = -999999 10^-3 mole 3600*second^-1; ub_EX_andrstrnglc_e = 999999 10^-3 mole 3600*second^-1; lb_EX_antipyrene_e = -999999 10^-3 mole 3600*second^-1; ub_EX_antipyrene_e = 999999 10^-3 mole 3600*second^-1; lb_EX_apnnox_e = -999999 10^-3 mole 3600*second^-1; ub_EX_apnnox_e = 999999 10^-3 mole 3600*second^-1; lb_EX_appnn_e = -999999 10^-3 mole 3600*second^-1
ub_EX_appnn_e = 999999 10^-3 mole 3600*second^-1; lb_EX_aprgstrn_e = -999999 10^-3 mole 3600*second^-1; ub_EX_aprgstrn_e = 999999 10^-3 mole 3600*second^-1; lb_EX_aqcobal_e = -999999 10^-3 mole 3600*second^-1; ub_EX_aqcobal_e = 999999 10^-3 mole 3600*second^-1; lb_EX_arab__L_e = -999999 10^-3 mole 3600*second^-1; ub_EX_arab__L_e = 999999 10^-3 mole 3600*second^-1; lb_EX_arach_e = -999999 10^-3 mole 3600*second^-1; ub_EX_arach_e = 999999 10^-3 mole 3600*second^-1; lb_EX_arachd_e = -999999 10^-3 mole 3600*second^-1; ub_EX_arachd_e = 999999 10^-3 mole 3600*second^-1; lb_EX_arg__L_e = -999999 10^-3 mole 3600*second^-1
ub_EX_arg__L_e = 999999 10^-3 mole 3600*second^-1; lb_EX_ascb__L_e = -999999 10^-3 mole 3600*second^-1; ub_EX_ascb__L_e = 999999 10^-3 mole 3600*second^-1; lb_EX_asn__L_e = -999999 10^-3 mole 3600*second^-1; ub_EX_asn__L_e = 999999 10^-3 mole 3600*second^-1; lb_EX_asp__D_e = -999999 10^-3 mole 3600*second^-1; ub_EX_asp__D_e = 999999 10^-3 mole 3600*second^-1; lb_EX_asp__L_e = -999999 10^-3 mole 3600*second^-1; ub_EX_asp__L_e = 999999 10^-3 mole 3600*second^-1; lb_EX_atp_e = -999999 10^-3 mole 3600*second^-1; ub_EX_atp_e = 999999 10^-3 mole 3600*second^-1; lb_EX_avite1_e = -999999 10^-3 mole 3600*second^-1
ub_EX_avite1_e = 999999 10^-3 mole 3600*second^-1; lb_EX_avite2_e = -999999 10^-3 mole 3600*second^-1; ub_EX_avite2_e = 999999 10^-3 mole 3600*second^-1; lb_EX_bhb_e = -999999 10^-3 mole 3600*second^-1; ub_EX_bhb_e = 999999 10^-3 mole 3600*second^-1; lb_EX_bildglcur_e = -999999 10^-3 mole 3600*second^-1; ub_EX_bildglcur_e = 999999 10^-3 mole 3600*second^-1; lb_EX_bilglcur_e = -999999 10^-3 mole 3600*second^-1; ub_EX_bilglcur_e = 999999 10^-3 mole 3600*second^-1; lb_EX_bilirub_e = -999999 10^-3 mole 3600*second^-1; ub_EX_bilirub_e = 999999 10^-3 mole 3600*second^-1; lb_EX_biocyt_e = -999999 10^-3 mole 3600*second^-1
ub_EX_biocyt_e = 999999 10^-3 mole 3600*second^-1; lb_EX_btn_e = -999999 10^-3 mole 3600*second^-1; ub_EX_btn_e = 999999 10^-3 mole 3600*second^-1; lb_EX_but_e = -999999 10^-3 mole 3600*second^-1; ub_EX_but_e = 999999 10^-3 mole 3600*second^-1; lb_EX_bvite_e = -999999 10^-3 mole 3600*second^-1; ub_EX_bvite_e = 999999 10^-3 mole 3600*second^-1; lb_EX_bz_e = -999999 10^-3 mole 3600*second^-1; ub_EX_bz_e = 999999 10^-3 mole 3600*second^-1; lb_EX_ca2_e = -999999 10^-3 mole 3600*second^-1; ub_EX_ca2_e = 999999 10^-3 mole 3600*second^-1; lb_EX_camp_e = -999999 10^-3 mole 3600*second^-1
ub_EX_camp_e = 999999 10^-3 mole 3600*second^-1; lb_EX_caro_e = -999999 10^-3 mole 3600*second^-1; ub_EX_caro_e = 999999 10^-3 mole 3600*second^-1; lb_EX_carveol_e = -999999 10^-3 mole 3600*second^-1; ub_EX_carveol_e = 999999 10^-3 mole 3600*second^-1; lb_EX_cca_d3_e = -999999 10^-3 mole 3600*second^-1; ub_EX_cca_d3_e = 999999 10^-3 mole 3600*second^-1; lb_EX_cgly_e = -999999 10^-3 mole 3600*second^-1; ub_EX_cgly_e = 999999 10^-3 mole 3600*second^-1; lb_EX_chol_e = -999999 10^-3 mole 3600*second^-1; ub_EX_chol_e = 999999 10^-3 mole 3600*second^-1; lb_EX_cholate_e = -999999 10^-3 mole 3600*second^-1
ub_EX_cholate_e = 999999 10^-3 mole 3600*second^-1; lb_EX_chsterol_e = -999999 10^-3 mole 3600*second^-1; ub_EX_chsterol_e = 999999 10^-3 mole 3600*second^-1; lb_EX_chtn_e = -999999 10^-3 mole 3600*second^-1; ub_EX_chtn_e = 999999 10^-3 mole 3600*second^-1; lb_EX_cit_e = -999999 10^-3 mole 3600*second^-1; ub_EX_cit_e = 999999 10^-3 mole 3600*second^-1; lb_EX_cl_e = -999999 10^-3 mole 3600*second^-1; ub_EX_cl_e = 999999 10^-3 mole 3600*second^-1; lb_EX_cmp_e = -999999 10^-3 mole 3600*second^-1; ub_EX_cmp_e = 999999 10^-3 mole 3600*second^-1; lb_EX_co2_e = -999999 10^-3 mole 3600*second^-1
ub_EX_co2_e = 999999 10^-3 mole 3600*second^-1; lb_EX_co_e = -999999 10^-3 mole 3600*second^-1; ub_EX_co_e = 999999 10^-3 mole 3600*second^-1; lb_EX_coumarin_e = -999999 10^-3 mole 3600*second^-1; ub_EX_coumarin_e = 999999 10^-3 mole 3600*second^-1; lb_EX_creat_e = -999999 10^-3 mole 3600*second^-1; ub_EX_creat_e = 999999 10^-3 mole 3600*second^-1; lb_EX_crmp_hs_e = -999999 10^-3 mole 3600*second^-1; ub_EX_crmp_hs_e = 999999 10^-3 mole 3600*second^-1; lb_EX_crn_e = -999999 10^-3 mole 3600*second^-1; ub_EX_crn_e = 999999 10^-3 mole 3600*second^-1; lb_EX_crvnc_e = -999999 10^-3 mole 3600*second^-1
ub_EX_crvnc_e = 999999 10^-3 mole 3600*second^-1; lb_EX_csn_e = -999999 10^-3 mole 3600*second^-1; ub_EX_csn_e = 999999 10^-3 mole 3600*second^-1; lb_EX_cspg_a_e = -999999 10^-3 mole 3600*second^-1; ub_EX_cspg_a_e = 999999 10^-3 mole 3600*second^-1; lb_EX_cspg_b_e = -999999 10^-3 mole 3600*second^-1; ub_EX_cspg_b_e = 999999 10^-3 mole 3600*second^-1; lb_EX_cspg_c_e = -999999 10^-3 mole 3600*second^-1; ub_EX_cspg_c_e = 999999 10^-3 mole 3600*second^-1; lb_EX_cspg_d_e = -999999 10^-3 mole 3600*second^-1; ub_EX_cspg_d_e = 999999 10^-3 mole 3600*second^-1; lb_EX_cspg_e_e = -999999 10^-3 mole 3600*second^-1
ub_EX_cspg_e_e = 999999 10^-3 mole 3600*second^-1; lb_EX_cyan_e = -999999 10^-3 mole 3600*second^-1; ub_EX_cyan_e = 999999 10^-3 mole 3600*second^-1; lb_EX_cys__L_e = -999999 10^-3 mole 3600*second^-1; ub_EX_cys__L_e = 999999 10^-3 mole 3600*second^-1; lb_EX_cytd_e = -999999 10^-3 mole 3600*second^-1; ub_EX_cytd_e = 999999 10^-3 mole 3600*second^-1; lb_EX_dad_2_e = -999999 10^-3 mole 3600*second^-1; ub_EX_dad_2_e = 999999 10^-3 mole 3600*second^-1; lb_EX_dad_5_e = -999999 10^-3 mole 3600*second^-1; ub_EX_dad_5_e = 999999 10^-3 mole 3600*second^-1; lb_EX_dag_hs_e = -999999 10^-3 mole 3600*second^-1
ub_EX_dag_hs_e = 999999 10^-3 mole 3600*second^-1; lb_EX_dcsptn1_e = -999999 10^-3 mole 3600*second^-1; ub_EX_dcsptn1_e = 999999 10^-3 mole 3600*second^-1; lb_EX_dcyt_e = -999999 10^-3 mole 3600*second^-1; ub_EX_dcyt_e = 999999 10^-3 mole 3600*second^-1; lb_EX_debrisoquine_e = -999999 10^-3 mole 3600*second^-1; ub_EX_debrisoquine_e = 999999 10^-3 mole 3600*second^-1; lb_EX_dgchol_e = -999999 10^-3 mole 3600*second^-1; ub_EX_dgchol_e = 999999 10^-3 mole 3600*second^-1; lb_EX_dgsn_e = -999999 10^-3 mole 3600*second^-1; ub_EX_dgsn_e = 999999 10^-3 mole 3600*second^-1; lb_EX_dhdascb_e = -999999 10^-3 mole 3600*second^-1
ub_EX_dhdascb_e = 999999 10^-3 mole 3600*second^-1; lb_EX_dheas_e = -999999 10^-3 mole 3600*second^-1; ub_EX_dheas_e = 999999 10^-3 mole 3600*second^-1; lb_EX_dhf_e = -999999 10^-3 mole 3600*second^-1; ub_EX_dhf_e = 999999 10^-3 mole 3600*second^-1; lb_EX_digalsgalside_hs_e = -999999 10^-3 mole 3600*second^-1; ub_EX_digalsgalside_hs_e = 999999 10^-3 mole 3600*second^-1; lb_EX_din_e = -999999 10^-3 mole 3600*second^-1; ub_EX_din_e = 999999 10^-3 mole 3600*second^-1; lb_EX_dlnlcg_e = -999999 10^-3 mole 3600*second^-1; ub_EX_dlnlcg_e = 999999 10^-3 mole 3600*second^-1; lb_EX_dmantipyrine_e = -999999 10^-3 mole 3600*second^-1
ub_EX_dmantipyrine_e = 999999 10^-3 mole 3600*second^-1; lb_EX_dmhptcrn_e = -999999 10^-3 mole 3600*second^-1; ub_EX_dmhptcrn_e = 999999 10^-3 mole 3600*second^-1; lb_EX_dopa_e = -999999 10^-3 mole 3600*second^-1; ub_EX_dopa_e = 999999 10^-3 mole 3600*second^-1; lb_EX_dopasf_e = -999999 10^-3 mole 3600*second^-1; ub_EX_dopasf_e = 999999 10^-3 mole 3600*second^-1; lb_EX_drib_e = -999999 10^-3 mole 3600*second^-1; ub_EX_drib_e = 999999 10^-3 mole 3600*second^-1; lb_EX_duri_e = -999999 10^-3 mole 3600*second^-1; ub_EX_duri_e = 999999 10^-3 mole 3600*second^-1; lb_EX_eaflatoxin_e = -999999 10^-3 mole 3600*second^-1
ub_EX_eaflatoxin_e = 999999 10^-3 mole 3600*second^-1; lb_EX_ebastine_e = -999999 10^-3 mole 3600*second^-1; ub_EX_ebastine_e = 999999 10^-3 mole 3600*second^-1; lb_EX_ebastineoh_e = -999999 10^-3 mole 3600*second^-1; ub_EX_ebastineoh_e = 999999 10^-3 mole 3600*second^-1; lb_EX_eicostet_e = -999999 10^-3 mole 3600*second^-1; ub_EX_eicostet_e = 999999 10^-3 mole 3600*second^-1; lb_EX_elaid_e = -999999 10^-3 mole 3600*second^-1; ub_EX_elaid_e = 999999 10^-3 mole 3600*second^-1; lb_EX_estradiolglc_e = -999999 10^-3 mole 3600*second^-1; ub_EX_estradiolglc_e = 999999 10^-3 mole 3600*second^-1; lb_EX_estriolglc_e = -999999 10^-3 mole 3600*second^-1
ub_EX_estriolglc_e = 999999 10^-3 mole 3600*second^-1; lb_EX_estroneglc_e = -999999 10^-3 mole 3600*second^-1; ub_EX_estroneglc_e = 999999 10^-3 mole 3600*second^-1; lb_EX_estrones_e = -999999 10^-3 mole 3600*second^-1; ub_EX_estrones_e = 999999 10^-3 mole 3600*second^-1; lb_EX_etoh_e = -999999 10^-3 mole 3600*second^-1; ub_EX_etoh_e = 999999 10^-3 mole 3600*second^-1; lb_EX_fe2_e = -999999 10^-3 mole 3600*second^-1; ub_EX_fe2_e = 999999 10^-3 mole 3600*second^-1; lb_EX_fe3_e = -999999 10^-3 mole 3600*second^-1; ub_EX_fe3_e = 999999 10^-3 mole 3600*second^-1; lb_EX_fol_e = -999999 10^-3 mole 3600*second^-1
ub_EX_fol_e = 999999 10^-3 mole 3600*second^-1; lb_EX_for_e = -999999 10^-3 mole 3600*second^-1; ub_EX_for_e = 999999 10^-3 mole 3600*second^-1; lb_EX_fru_e = -999999 10^-3 mole 3600*second^-1; ub_EX_fru_e = 999999 10^-3 mole 3600*second^-1; lb_EX_fuc13galacglcgal14acglcgalgluside_hs_e = -999999 10^-3 mole 3600*second^-1; ub_EX_fuc13galacglcgal14acglcgalgluside_hs_e = 999999 10^-3 mole 3600*second^-1; lb_EX_fuc14galacglcgalgluside_hs_e = -999999 10^-3 mole 3600*second^-1; ub_EX_fuc14galacglcgalgluside_hs_e = 999999 10^-3 mole 3600*second^-1; lb_EX_fuc__L_e = -999999 10^-3 mole 3600*second^-1; ub_EX_fuc__L_e = 999999 10^-3 mole 3600*second^-1; lb_EX_fucacgalfucgalacglcgalgluside_hs_e = -999999 10^-3 mole 3600*second^-1